VAM10 (SGD:S000005594)
GO-CAM causal activity model. Organism: Saccharomyces cerevisiae S288C.

Annotated activities:
- VAM10 has no recorded molecular function [no data found: GO_REF:0000015]
- VAM10 acts in vacuole fusion, non-autophagic [mutant phenotype: PMID 12748377]
Other statements:
- VAM10 (located in fungal-type vacuole membrane) [curator inference: PMID 12748377]